Podocyte differentiation enabled by kif21a Drer
Organism: Danio rerio
Type: Gene Ontology causal activity model
Gene products: kif21a

Steps, upstream to downstream:
1. activity of kif21a [mutant phenotype: PMID 37932480]
   occurs in: podocyte [PMID 37932480]
   is causally upstream of or within step 3 (glomerular filtration) [mutant phenotype: PMID 37932480]; step 2 (podocyte differentiation) [mutant phenotype: PMID 37932480]

2. podocyte differentiation
   occurs in: pronephric glomerulus [PMID 37932480]

3. glomerular filtration
   occurs in: pronephric glomerulus [PMID 37932480]